# (S)-limonene,[reduced NADPH---hemoprotein reductase]:oxygen oxidoreductase (3-hydroxylating)
KEGG reaction R02469

Equation:
(S)-Limonene + [Reduced NADPH---hemoprotein reductase] + Oxygen <=> (-)-trans-Isopiperitenol + [Oxidized NADPH---hemoprotein reductase] + H2O

Compounds:
  H2O (C00001, H2O)
  Oxygen (C00007, O2)
  (S)-Limonene (C00521, C10H16)
  (-)-trans-Isopiperitenol (C01123, C10H16O)
  [Reduced NADPH---hemoprotein reductase] (C03024)
  [Oxidized NADPH---hemoprotein reductase] (C03161)

Substrate-product pairs:
  NADPH / NADP+ (RC00001)
  (S)-Limonene / (-)-trans-Isopiperitenol (RC00524)

Pathways:
  Monoterpenoid biosynthesis (map00902)
  Biosynthesis of secondary metabolites (map01110)

Enzymes:
  (S)-limonene 3-monooxygenase (EC 1.14.14.99)

Orthologs:
  (S)-limonene 3-monooxygenase (CYP71D13_15_95, K15089)

Cross-references:
  RHEA: 15132
